A KEGG ortholog group

[Reactions catalysed]
ATP + Protoporphyrin + Magnesium cation + H2O <=> ADP + Orthophosphate + Magnesium protoporphyrin + 2 H+ (R03877)

[Pathways]
Porphyrin metabolism (map00860)
Metabolic pathways (map01100)
Biosynthesis of secondary metabolites (map01110)

[Functional classification]
Enzymes > 6. Ligases > 6.6  Forming nitrogen-metal bonds > 6.6.1  Forming coordination complexes > 6.6.1.1  magnesium chelatase

This ortholog is magnesium chelatase subunit D.
KEGG ortholog K03404
Symbol: chlD, bchD
EC: 6.6.1.1

[Genes in model organisms]
Arabidopsis thaliana (thale cress): ALB1
Oryza sativa japonica (Japanese rice): CHL1
Mycobacterium tuberculosis H37Rv: Rv2850c
Synechocystis sp. PCC 6803: chlD

[Cross-references]
COG: COG1239 COG1240
GO: 0016851

[References]
Jensen PE et al. Expression of the chlI, chlD, and chlH genes from the Cyanobacterium synechocystis PCC6803 in Escherichia coli and demonstration that the three cognate proteins are required for magnesium-protoporphyrin chelatase activity. J Biol Chem 271:16662-7 (1996) PMID:8663186
